EC 3.5.1.78: Glutathionylspermidine amidase (BRENDA)
Reaction: glutathionylspermidine + H2O = glutathione + spermidine
Class: Glutathionylspermidine amidase
KEGG pathways: Glutathione metabolism

Lin, C.H.; Chen, S.; Kwon, D.S.; Coward, J.K.; Walsh, C.T. Aldehyde and phosphinate analogs of glutathione and glutathionylspermidine: potent, selective binding inhibitors of the E. coli bifunctional glutathionylspermidine synthetase/amidase (1997), Chem. Biol., 4, 859-866.
Organisms: Escherichia coli
Protein: bifunctional enzyme glutathionylspermidine synthetase/amidase
Substrates and products: glutathionylspermidine + H2O -> glutathione + spermidine
Inhibitors (-): gamma-Glu-Ala-Gly-CHO (most probably captures Cys59 and accumulates as the tetrahedral adduct in the amidase active site. Binding of phosphinophosphate in the Gsp synthetase active site potentiates the inhibition affinity for the aldehyde at the Gsp amidase active site by two orders of magnitude)

Chen, S.; Lin, C.H.; Kwon, D.S.; Walsh, C.T.; Coward, J.K. Design, synthesis, and biochemical evaluation of phosphonate and phosphonamidate analogs of glutathionylspermidine as inhibitors of glutathionylspermidine synthetase/amidase from Escherichia coli (1997), J. Med. Chem., 40, 3842-3850.
Organisms: Escherichia coli
Protein: bifunctional enzyme glutathionylspermidine synthetase/amidase
Substrates and products: glutathionylspermidine + H2O -> glutathione + spermidine
Inhibitors (-): Polyamine-containing phosphopeptides (potent and selective inhibitors, which selectively inhibit the synthetase domain over the amidase domain)

Bollinger, J.M.; Kwon, D.S.; Huisman, G.W.; Kolter, R.; Walsh, C.T. Glutathionylspermidine metabolism in Escherichia coli. Purification, cloning, overproduction, and characterization of a bifunctional glutathionylspermidine synthetase/amidase (1995), J. Biol. Chem., 270, 14031-14041.
Organisms: Escherichia coli
Protein: bifunctional enzyme glutathionylspermidine synthetase/amidase
Substrates and products: glutathionylspermidine + H2O -> glutathione + spermidine
KM: 0.9 mM for glutathionylspermidine
kcat: 2.1 s-1 for glutathionylspermidine
Subunits: dimer (or trimer, 2 or 3 * 70000, SDS-PAGE); trimer (or dimer, 3 or 2 * 70000, SDS-PAGE)
Molecular weight: 70000 Da (or trimer, 2 or 3 * 70000, SDS-PAGE); 70000 Da (or dimer, 3 or 2 * 70000, SDS-PAGE); 170000 Da (gel filtration, the deviation of the estimated molecular mass from 140000 of a dimer might result from the dimer having a non-globular shape)
Stability: the presence of Mg2+, ATP and reduced glutathione, with or without spermidine, markedly protects the enzyme from cleavage by trypsin

Lin, C.H.; Kwon, D.S.; Bollinger, J.M.; Walsh, C.T. Evidence for a glutathionyl-enzyme intermediate in the amidase activity of the bifunctional glutathionylspermidine synthetase/amidase from Escherichia coli (1997), Biochemistry, 36, 14930-14938.
Organisms: Escherichia coli
Protein: bifunctional enzyme glutathionylspermidine synthetase/amidase
Reaction and mechanism: glutathionylspermidine + H2O = glutathione + spermidine (evidence for a glutathionyl-enzyme intermediate in the amidase activity of the bifunctional enzyme); glutathionylspermidine + H2O = glutathione + spermidine (glutathionylspermidine + H2O = glutathione + spermidine, , nucleophilic attack mechanism involving Cys as the catalytic nucleophile)
Natural substrates and products: glutathionylspermidine + H2O -> glutathione + spermidine
Substrates and products: gamma-Glu-Ala-Gly-4-nitroanilide + H2O -> ?
Inhibitors (-): iodoacetamide
KM: 5.5 mM for glutathionylspermidine (C173A mutant amidase fragment)
Variants: site-directed mutagenesis indicates that Cys59 is essential for amidase activity

Oza, S.L.; Ariyanayagam, M.R.; Fairlamb, A.H. Characterization of recombinant glutathionylspermidine synthetase/amidase from Crithidia fasciculata (2002), Biochem. J., 364, 679-686.
Organisms: Crithidia fasciculata
Protein: bifunctional glutathionylspermidine synthetase, EC 6.3.1.8, and amidase, EC 3.5.1.78
Substrates and products: glutathionylspermidine + H2O <=> glutathione + spermidine; trypanothione + H2O -> glutathione + glutathionylspermidine (hydrolysis at 1.5% the rate of glutathionylspermidine)
KM: 0.059 mM for spermidine (pH 7.3, synthetase activity); 0.114 mM for ATP (pH 7.3, synthetase activity); 0.242 mM for reduced glutathione (pH 7.3, synthetase activity); 0.5 mM for glutathionylspermidine (pH 7.3, amidase activity)
Variants: C79A (complete loss of amidase activity without affecting synthetase activity)
Cloning: expression in Escherichia coli, His6-tag
Purification: recombinant enzyme

Fyfe, P.K.; Oza, S.L.; Fairlamb, A.H.; Hunter, W.N. Leishmania trypanothione synthetase-amidase structure reveals a basis for regulation of conflicting synthetic and hydrolytic activities (2008), J. Biol. Chem., 283, 17672-17680.
Organisms: Leishmania major
Substrates and products: trypanothione + H2O -> glutathione + glutathionylspermidine
Crystal structure: hanging gamma-drop vapor diffusion method, structure of Leishmania major trypanothione synthetase-amidase, determined in three crystal forms, reveals two catalytic domains
Names used: trypanothione synthetase-amidase (bifunctional)

Chiang, B.Y.; Chen, T.C.; Pai, C.H.; Chou, C.C.; Chen, H.H.; Ko, T.P.; Hsu, W.H.; Chang, C.Y.; Wu, W.F.; Wang, A.H.; Lin, C.H. Protein S-thiolation by Glutathionylspermidine (Gsp): the role of Escherichia coli Gsp synthetase/amidase in redox regulation (2010), J. Biol. Chem., 285, 25345-25353.
Organisms: Escherichia coli K-12
Protein: gss (P0AES0)
Substrates and products: glutathionylspermidine + H2O -> glutathione + spermidine; glutathionylspermidine disulfide + H2O -> glutathione + ? (a coupled reaction of Gsp amidase and glutathione reductase; product: products of the coupled reaction of Gsp amidase and glutathione reductase: spermidine, glutathionylspermidine-glutathione mixed disulfide, and glutathione disulfide are generated); glutathionylspermidine S-thiolated peptides and proteins are tested as substrates. The protein substrates are treated with disulfide or biotinated glutathionylspermidine to generate biotin-labeled glutathionylspermidine S-thiolated proteins for the detection with an anti-biotin antibody after the reaction with the GspSA. A variety of glutathionylspermidine-derivatized substrates are hydrolyzed yielding spermidine and glutathione S-thiolated protein/peptides
Inhibitors (-): H2O2 (50% inhibition with 0.25 mM. Inactivation is above 95% with 0.5 mM H2O2 for 5 min. Cysteine thiol of the GspSA amidase active-site nucleophile Cys59 is transiently inactivated by H2O2 oxidation to sulfenic acid which leads to an accumulation of glutathionylspermidine and an increased level of glutathionylspermidine S-thiolated proteins after oxidative stress. The hypersensitivities of GspSA and GspSA/glutaredoxin null mutants to H2O2 support the idea that GspSA and glutaredoxin act synergistically to regulate the redox environment of Escherichia coli)
Renaturation: H2O2-mediated inactivation of the amidase activity can be recovered by the addition of 4 mM glutathione. ca. 80% of the enzyme activity are rescued
Names used: GSP amidase; Gsp synthetase/amidase (bifunctional enzyme, EC 3.5.1.78 and EC 6.3.1.8); GspSA

Pai, C.H.; Wu, H.J.; Lin, C.H.; Wang, A.H. Structure and mechanism of Escherichia coli glutathionylspermidine amidase belonging to the family of cysteine; histidine-dependent amidohydrolases/peptidases (2011), Protein Sci., 20, 557-566.
Organisms: Escherichia coli
Protein: gss (P0AES0) (bifunctional enzyme glutathionylspermidine synthetase/amidase)
Natural substrates and products: glutathionylspermidine + H2O -> glutathione + spermidine
Variants: C59A (active site mutant)
Crystal structure: mutant enzyme C59A in complex with glutathionylspermidine
Cloning: mutant enzyme C59A is expressed in Escherichia coli BL21(DE3) cells
Purification: nickel affinity column chromatography
Names used: Glutathionylspermidine synthetase/amidase (bifunctional enzyme); GSP amidase; GspA (glutathionylspermidine amidase domain of GspSA); GspSA (bifunctional enzyme)

Chong, C.; Gao, S.; Chiang, B.; Hsu, W.; Lin, T.; Chen, T.; Lin, C. An acyloxymethyl ketone-based probe to monitor the activity of glutathionylspermidine amidase in Escherichia coli (2011), ChemBioChem, 12, 2306-2309.
Organisms: Escherichia coli
Protein: gss (P0AES0) (bifunctional glutathionylspermidine synthetase/amidase)
Inhibitors (-): H2O2; L-gamma-glutamyl-5-azido-N-(3-[[(4-methylphenyl)sulfonyl]oxy]-2-oxopropyl)-L-norleucinamide; L-gamma-glutamyl-5-azido-N-[3-(benzoyloxy)-2-oxopropyl]-L-norleucinamide; L-gamma-glutamyl-N-[3-(benzoyloxy)-2-oxopropyl]-6-[4-([[5-(2-oxohexahydro-1H-thieno[3,4-d]imidazol-4-yl)pentanoyl]amino]methyl)-1H-1,2,3-triazol-1-yl]-L-norleucinamide
IC50: 0.00068 mM for L-gamma-glutamyl-5-azido-N-[3-(benzoyloxy)-2-oxopropyl]-L-norleucinamide (pH and temperature not specified in the publication); 0.00075 mM for L-gamma-glutamyl-5-azido-N-(3-[[(4-methylphenyl)sulfonyl]oxy]-2-oxopropyl)-L-norleucinamide (pH and temperature not specified in the publication); 0.00217 mM for L-gamma-glutamyl-5-azido-N-(3-[[(4-methylphenyl)sulfonyl]oxy]-2-oxopropyl)-L-norleucinamide (pH and temperature not specified in the publication)
Variants: C59A (inactive)
Cloning: expressed in Escherichia coli BL21(DE3) cells
Names used: GSP amidase; Gsp synthetase/amidase; GspA (glutathionylspermidine amidase domain of Gsp synthetase/amidase); GspSA

Chattopadhyay, M.K.; Chen, W.; Tabor, H. Escherichia coli glutathionylspermidine synthetase/amidase: phylogeny and effect on regulation of gene expression (2013), FEMS Microbiol. Lett., 338, 132-140.
Organisms: Escherichia coli
Protein: gss (P0AES0) (gene gss)
Natural substrates and products: glutathionylspermidine + H2O <=> glutathione + spermidine (product: GspSA catalyzes the formation of a peptide bond between GSH and spermidine, cf. EC 6.3.1.8)
Function: evolution (phylogenetic distribution of Gss: Gss sequences are largely limited to certain bacteria and kinetoplastids, and are absent in a variety of invertebrate and vertebrate species, archaea, plants and some eubacteria); metabolism (microarray studies comparing gss+ and DELTAgss strains of Escherichia coli show that a large number of genes are either upregulated (76 genes more than 3fold) or downregulated (35 genes more than 3fold) by the loss of the gss gene. Most significant categories of up-regulated genes include sulfur utilization, glutamine and succinate metabolism, polyamine and arginine metabolism, and purine and pyrimidine metabolism)
Cloning: gene gss, phylogenetic and global transcriptome analyses, microarray studies comparing gss+ and DELTAgss strains of Escherichia coli show that a large number of genes are either upregulated (76 genes more than 3fold) or downregulated (35 genes more than 3fold) by the loss of the gss gene. Most significant categories of up-regulated genes include sulfur utilization, glutamine and succinate metabolism, polyamine and arginine metabolism, and purine and pyrimidine metabolism
Names used: Glutathionylspermidine synthetase/amidase; GSS

Sui, L.; Warren, J.C.; Russell, J.P.; Stourman, N.V. Comparison of the functions of glutathionylspermidine synthetase/amidase from E. coli and its predicted homologues YgiC and YjfC (2012), Int. J. Biochem. Mol. Biol., 3, 302-312.
Organisms: Escherichia coli
Protein: gss (P0AES0) (gene gsp)
Natural substrates and products: glutathionylspermidine + H2O <=> glutathione + spermidine (product: GspSA catalyzes the formation of a peptide bond between GSH and spermidine, cf. EC 6.3.1.8); bifunctional enzyme that catalyzes the ATP-dependent formation and hydrolysis of glutathionylspermidine, a conjugate of glutathione and spermidine. Proteins YgiC and YjfC, encoded by genes ygiC and yjfC, show ATPase activity, but are not glutathionylspermidine synthetases
Substrates and products: glutathionylspermidine + H2O <=> glutathione + spermidine (the N-terminal domain catalyzes the hydrolysis of the conjugate; product: GspSA catalyzes the formation of a peptide bond between GSH and spermidine, cf. EC 6.3.1.8)
Cofactors: ATP (signature amino acid residues of ATP-grasp domain, R316, K498, K533, are responsible for the ATP binding)
Metals and ions: Mg2+ (required)
Function: evolution (the synthetase domain of GspSA belongs to the class of ATP-grasp structural domains. Proteins YgiC and YjfC proteins show 51% identity between themselves and 28% identity to the synthetase domain of the GspSA enzyme, but do not show any glutathionylspermidine synthetase/amidase enzyme activity); comparison of catalytic properties of recombinant purified proteins GspSA, YgiC, and YjfC, overview
Variants: C59A (site-directed mutagenesis, inactive catalytic site mutant); construction of a gene disruption mutant that does not produce glutathionylspermidine
Subunits: homodimer (2 * 45000, SDS-PAGE, homodimer in which each monomer consists of two distinct domains. The C-terminal domain is responsible for the synthesis of glutathionylspermidine while the N-terminal domain catalyzes the hydrolysis of the conjugate)
Molecular weight: 45000 Da (2 * 45000, SDS-PAGE, homodimer in which each monomer consists of two distinct domains. The C-terminal domain is responsible for the synthesis of glutathionylspermidine while the N-terminal domain catalyzes the hydrolysis of the conjugate)
pH optimum: 6.8 (assay at)
Temperature optimum: 37 °C (assay at)
Thermal stability: 90 °C (purified recombinant enzyme, pH 6.8, 3 min, inactivation)
Cloning: gene gsp, DNA and amino acid sequence determination and analysis, sequence comparisons, recombinant expression of wild-type and mutant enzymes in Escherichia coli strain BL21(DE3)
Purification: recombinant wild-type and mutant enzymes from Escherichia coli strain BL21(DE3) by anion exchange chromatography and gel filtration
Names used: Glutathionylspermidine synthetase/amidase; GspSA